Pathway figure: Network pharmacology and in vitro studies demonstrate modulation of fibrotic pathways by Swertia chirayita in pulmonary fibrosis
Paper: Network pharmacology and in vitro studies demonstrate modulation of fibrotic pathways by Swertia chirayita in pulmonary fibrosis. Bharath H. B., et al. Sci Rep. 2026;16(NA). PMC12789668, F4
Text mining of the figure suggests these Homo sapiens genes: NOS1, NFKB1, MTOR, MAP2K1, MMP9, NOS3, KDR, MMP3, MMP2, MMP1, PDGFRA, JAK2, MMP13, PDGFRB, INSR, PIK3CA, PIK3CD, PPARG, IL6, HSP90AA1, HRAS, HIF1A, PTGS2, PTPN11, RAF1, EGFR, RELA, SERPINE1, SIRT1, SLC2A1, FGF2, ESR1, EP300, CREBBP, SRC, STAT1, TNF, CCND1, CASP3, TEK, BRAF, TGFB1, BCL2

Caption: C-T-P network built using 10 KEGG pathways with the genes involved in that and compounds predicted targets
